Organism: Bacillus subtilis subsp. subtilis str. 168
Source: Abasy Atlas
Method: natural decomposition of the regulatory network into locally independent modules

Genes:
- citM: Mg(2+)/citrate complex secondary transporter
- citT: transcriptional regulatory protein CitT
- yflN: hypothetical protein

Regulatory module: Module M34: citrate metabolic process
Enriched processes: citrate metabolic process (GO:0006101, q = 2.1e-02); response to external stimulus (GO:0009605, q = 1.6e-02)
